MNXR167274: reaction in the MetaNetX namespace

Reaction: 1-(9Z,12Z,15Z)-octadecatrienoyl-sn-glycero-3-phosphate (MNXM1105891) + (9Z)-octadecenoyl-CoA (MNXM1364155) = 1-(9Z,12Z,15Z)-octadecatrienoyl-2-(9Z)-octadecenoyl-sn-glycero-3-phosphate (MNXM66764) + CoA (MNXM727276)
Mass and charge balanced.
Compounds:
- 1-(9Z,12Z,15Z)-octadecatrienoyl-sn-glycero-3-phosphate (MNXM1105891; chebi:74549), C21H35O7P, charge -2, SMILES CC/C=C\C/C=C\C/C=C\CCCCCCCC(=O)OC[C@@H](O)COP(=O)([O-])[O-]
- (9Z)-octadecenoyl-CoA (MNXM1364155; chebi:57387), C39H64N7O17P3S, charge -4, SMILES CCCCCCCC/C=C\CCCCCCCC(=O)SCCNC(=O)CCNC(=O)[C@H](O)C(C)(C)COP(=O)([O-])OP(=O)([O-])OC[C@H]1O[C@@H](N2C=NC3=C2N=CN=C3N)[C@H](O)[C@@H]1OP(=O)([O-])[O-]
- 1-(9Z,12Z,15Z)-octadecatrienoyl-2-(9Z)-octadecenoyl-sn-glycero-3-phosphate (MNXM66764; chebi:74550), C39H67O8P, charge -2, SMILES CC/C=C\C/C=C\C/C=C\CCCCCCCC(=O)OC[C@H](COP(=O)([O-])[O-])OC(=O)CCCCCCC/C=C\CCCCCCCC
- CoA (MNXM727276; chebi:57287), C21H32N7O16P3S, charge -4, SMILES CC(C)(COP(=O)([O-])OP(=O)([O-])OC[C@H]1O[C@@H](N2C=NC3=C2N=CN=C3N)[C@H](O)[C@@H]1OP(=O)([O-])[O-])[C@@H](O)C(=O)NCCC(=O)NCCS

The same reaction in each source database:
- Rhea 37139: 1-(9Z,12Z,15Z)-octadecatrienoyl-sn-glycero-3-phosphate + (9Z)-octadecenoyl-CoA = 1-(9Z,12Z,15Z)-octadecatrienoyl-2-(9Z)-octadecenoyl-sn-glycero-3-phosphate + CoA
